1-hexacosanol
Rattus norvegicus, Comparative Toxicogenomics Database, MeSH C051942

Interactions in context:
- 1-hexacosanol inhibits the reaction [Streptozocin affects the expression of CHRM2 mRNA] (PMID 17989502)
- 1-hexacosanol inhibits the reaction [Streptozocin affects the expression of CHRM3 mRNA] (PMID 17989502)
- 1-hexacosanol inhibits the reaction [Streptozocin results in decreased expression of NOS1 mRNA] (PMID 18528636)
- 1-hexacosanol inhibits the reaction [Streptozocin results in decreased expression of NOS1 protein] (PMID 18528636)
- 1-hexacosanol inhibits the reaction [Streptozocin results in increased expression of NOS2 mRNA] (PMID 18528636)
- 1-hexacosanol inhibits the reaction [Streptozocin results in increased expression of NOS2 protein] (PMID 18528636)
- 1-hexacosanol inhibits the reaction [Streptozocin results in decreased expression of NOS3 protein] (PMID 18528636)
- 1-hexacosanol inhibits the reaction [Streptozocin results in increased expression of TGFB1 protein] (PMID 16859672)
